ATF4 induction through an atypical integrated stress response to ONC201 triggers p53-independent apoptosis in hematological malignancies
ATF4 induction through an atypical integrated stress response to ONC201 triggers p53-independent apoptosis in hematological malignancies. Jo Ishizawa, et al. Sci Signal. ;9(415):ra17-ra17. PMC4815038, F8

ONC201 appears to up-regulate ATF4 translation through a mechanism involving μORFs of the ATF4 gene that partially resembles that used by the classical ISR and UPR. However, ONC201-induced ATF4 up-regulation does not require an increase in the phosphorylation of eIF2a, indicating a mechanism of action of ONC201 that indirectly activates this pathway. ONC201-induced ATF4 serves as an apoptosis-promoting factor that also inhibits mTORC1 activity. ONC201 also reduces MCL-1 protein abundance, causing synergistic effects with the BCL-2 inhibitor ABT-199. AA, amino acids; dsRNA, double-stranded RNA.

Automatic matches of the figure's words to Homo sapiens gene names (unchecked): MT-TA, ELF2, ATF4, MCL1, DDIT4, BCL2
